Complex: CAPZalpha-CAPZbeta complex
Species: Homo sapiens
Database: CORUM
Description: CAPZalpha-CAPZbeta complex is weakly associated with the WASH complex. Since the authors did not specify F-actin-capping protein, we used isoform CAPZA1.
Functions: actin filament capping
Cell line: HeLa cells
Purification: molecular sieving
Reference: PMID 20498093

Subunits (2):
- CAPZA1 (capping actin protein of muscle Z-line subunit alpha 1): F-actin-capping protein subunit alpha-1
- CAPZB (capping actin protein of muscle Z-line subunit beta): F-actin-capping protein subunit beta
